Pathway figure: Reconstruction of Gene Regulatory Modules in Cancer Cell Cycle by Multi-Source Data Integration
Paper: Reconstruction of Gene Regulatory Modules in Cancer Cell Cycle by Multi-Source Data Integration. Yuji Zhang, et al. PLoS One. 2010;5(4):e10268. PMC2858157, F7
Candidate Homo sapiens genes, from OCR of the figure and alias matching: BRCA1, SUGT1, DTL, DMTF1, RPS25, TCF21, EIF1AD, NPAT, DNAJB4, KIF20A, PYHIN1, BRAF, HNF4A, PELO, ELL, TMF1, BRIP1, BCCIP, CABLES1, LATS1, LCMT2, PERP, POLR3E

Caption: Shaded genes are genes identified in the network motif and others are those associated with the identified genes based on pathway analysis.
